Curated chemical-gene interactions, Comparative Toxicogenomics Database
Organism: Homo sapiens

The compound results in decreased activity of protein:
- AVPR1A, CFTR (PMID 15685210)

Compound: relcovaptan (MeSH C082134)
